Glycan: IV2Fuc,III4Fuc-Lc4Cer
KEGG glycan G00045
Also called: IV2-a-Fuc,III4-a-Fuc-Lc4Cer; Leb glycolipid; (Gal)2 (Glc)1 (GlcNAc)1 (LFuc)2 (Cer)1

Properties:
* Mass: 981.9 (Cer)
* Composition: (Gal)2 (Glc)1 (GlcNAc)1 (LFuc)2 (Cer)1

Pathways:
* Glycosphingolipid biosynthesis - lacto and neolacto series (map00601)
* Metabolic pathways (map01100)

Networks:
* Blood group carbohydrate antigen biosynthesis (nt06035)

Classification:
* Lipids > SP  Sphingolipids > SP05 Neutral glycosphingolipids > SP0504 Galbeta1-3GlcNAcbeta1-3Galbeta1-4Glc- (Lacto series)
* Blood groups and carbohydrate antigens [br08110.html] > Lewis blood group
* Glycan epitopes [br08111.html]

Comment:
* Same as: C22482

References:
* Larson G et al. Degradation of human intestinal glycosphingolipids by extracellular glycosidases from mucin-degrading bacteria of the human fecal flora. J Biol Chem 263:10790-8 (1988) PMID:3392043
* Henry S et al. Structural and immunochemical identification of Le(a), Le(b), H type 1, and related glycolipids in small intestinal mucosa of a group O Le(a-b-) nonsecretor. Glycoconj J 14:209-23 (1997) PMID:9111138
